Sotalol
organism not stated, Comparative Toxicogenomics Database, MeSH D013015

Sotalol results in decreased activity of protein:
- KCNH2 (PMID 22198052)
